2-deoxy-D-ribose 1-phosphate degradation in Clostridium botulinum (strain Okra / Type B1)

Class: Carbohydrate degradation

Sub-pathway: D-glyceraldehyde 3-phosphate and acetaldehyde from 2-deoxy-alpha-D-ribose 1-phosphate
Step 2 of 2: Deoxyribose-phosphate aldolase, gene deoC (CLD_2989), UniProt B1ILA1, EC 4.1.2.4
  2-deoxy-D-ribose 5-phosphate = D-glyceraldehyde 3-phosphate + acetaldehyde [RHEA:12821]
  Location: Cytoplasm
  Function: Catalyzes a reversible aldol reaction between acetaldehyde and D-glyceraldehyde 3-phosphate to generate 2-deoxy-D-ribose 5-phosphate.
  Evidence for the pathway: by sequence model
